Kinase: Prkaca (protein kinase cAMP-activated catalytic subunit alpha)
Species: Bos taurus
Database: PhosphoSitePlus kinase-substrate dataset
Notation: residue and position, then seven residues on each side, with modifiable residues in lower case

Substrates (4):
- PDC (phosducin): S73 ERFSRKMsVQEYELI in Phosducin (in vitro, rat kinase)
- PDE1A (phosphodiesterase 1A): S120 EEKPRFRsIVHVVQA in PDEase_I_N (in vitro, rat kinase); S138 VERMYRKsYHMVGLA (in vitro, rat kinase)
- PIK3R1 (phosphoinositide-3-kinase regulatory subunit 1): S83 YIGRKKIsPPtPKPR (in vivo, rat kinase)
- SYN1 (synapsin I): S9 NYLRRRLsDSNFMAN in Synapsin_N (in vitro, rat kinase)
